Pathway analysis of the candidate genes
Identification of Candidate Genes Associated with Beef Marbling Using QTL and Pathway Analysis in Hanwoo (Korean Cattle). Hyesun Park, et al. Asian-Australas J Anim Sci. 2012 May;25(5):613-620. PMC4093113, F2

Pathway analysis of the candidate genes. (A) Direct interactions between candidate genes and their regulatory relationships. Blue highlight marked genes indicates candidate genes for from QTL analysis. (B) The SCARB1’s under up- and down-stream levels of the SCARB1.

Candidate Homo sapiens genes, from OCR of the figure and alias matching: PPARA, KIN, F2, APOB
